Pathway: L-threonine degradation via aldolase pathway
Organism: Schizosaccharomyces pombe (strain 972 / ATCC 24843) (Fission yeast)

Class: Amino-acid degradation

Sub-pathway: acetaldehyde and glycine from L-threonine
Step 1 of 1: Probable low-specificity L-threonine aldolase, gene gly1, UniProt O13940, EC 4.1.2.48
  L-threonine = acetaldehyde + glycine [RHEA:19625]
  L-allo-threonine = acetaldehyde + glycine [RHEA:26209]
  Cofactors: pyridoxal 5'-phosphate
